# KLK4
Organism: Homo sapiens
Identifier: Q9Y5K2
Protein name: Kallikrein-4

Regulation collected from pathway and interaction resources:
1. AR (Androgen receptor) activates KLK4 [SPIKE; PMID 15059887]
2. AR (Androgen receptor) induces transcription of KLK4 [DoRothEA-reviews, ExTRI, TFactS, TRRUST, DoRothEA confidence A; PMID 10077646, 12539223, 19147544, 22155408]
3. DLX3 (Homeobox protein DLX-3) induces transcription of KLK4 [NTNU.Curated; PMID 22243224]
4. PGR (Progesterone receptor) induces transcription of KLK4 [ExTRI, NTNU.Curated, SIGNOR, TRRUST, DoRothEA confidence D; PMID 19147544]
5. RUNX2 (Runt-related transcription factor 2) induces transcription of KLK4 [ExTRI, NTNU.Curated; PMID 22243224]
6. hsa-miR-3126-5p targets the mRNA of KLK4 [miRTarBase; PMID 34101307]

Intercellular roles and location: extracellular, intracellular, ligand, receptor, secreted, secreted enzyme, secreted peptidase